Aromatic Compounds Degradation, B Ketoadipate pathway in Streptomyces coelicolor A3(2)
Subsystem of Sco-GEM, a genome-scale metabolic model of Streptomyces coelicolor A3(2). It holds 9 reactions and 12 genes.
The model file names no subsystems; reactions are grouped by the subsystem or pathway that their identifiers have in BiGG, VMH, KEGG or MetaCyc, so a group may be only a fragment of its pathway.

- 4-coumarate + ATP + CoA -> AMP + 4-coumaroyl-CoA + Diphosphate in the cytoplasm. 4-coumarate coenzyme A ligase;4-coumarate:CoA ligase;4-coumaroyl-CoA synthetase;4-coumarate-CoA ligase;4-coumarate--CoA ligase (EC 6.2.1.12), encoded by G_SCO4383 [SCO4383]. Rhea 19641; KEGG R01616; MetaNetX MNXR94998.
- 4-hydroxybenzoate + H+ + NADPH + O2 -> 3,4-Dihydroxybenzoate + H2O + NADP+ in the cytoplasm. p-hydroxybenzoate hydroxylase;4-hydroxybenzoate hydroxylase (EC 1.14.13.2), encoded by G_SCO3084 [SCO3084] or G_SCO1308 [SCO1308]. Rhea 19477; KEGG R01298; MetaNetX MNXR95009.
- 3,4-Dihydroxybenzoate + O2 -> cis,cis-Butadiene-1,2,4-tricarboxylate + 2 H+ in the cytoplasm. protocatechuate 3,4-dioxygenase (EC 1.13.11.3), encoded by SCO6699 and SCO6700. Rhea 10087; KEGG R01631; MetaNetX MNXR102399.
- cis,cis-Butadiene-1,2,4-tricarboxylate + H+ <-> 4-Carboxymuconolactone in the cytoplasm. 3-carboxy-cis,cis-muconate cycloisomerase (EC 5.5.1.2), encoded by SCO6698. Rhea 23659; KEGG R03307; MetaNetX MNXR101765.
- trans-caffeate + ATP + CoA -> AMP + trans-caffeoyl-CoA + Diphosphate in the cytoplasm. trans-caffeate:CoA ligase;caffeate coenzyme A ligase;caffeate-CoA ligase;trans-caffeate coenzyme A ligase;caffeoyl-CoA synthetase;trans-caffeate--CoA ligase (EC 6.2.1.12), encoded by G_SCO4383 [SCO4383]. KEGG R01943; MetaNetX MNXR96446.
- 5-Oxo-4,5-dihydrofuran-2-acetate + H2O <-> 3-Oxoadipate + H+ in the cytoplasm. 3-oxoadipate enol-lactone hydrolase (EC 3.1.1.24), encoded by SC3A7.07 [SCO6339] or SCO6697. Rhea 10187; KEGG R02991; MetaNetX MNXR102247.
- 3-Oxoadipate + Succinyl-CoA <-> 3-Oxoadipyl-CoA + Succinate in the cytoplasm. 3-oxoadipate CoA-transferase (EC 2.8.3.6), encoded by SCO6702 and SCO6703. Rhea 12051; KEGG R02990; MetaNetX MNXR94940.
- H2O + NAD+ + vanillin -> 2 H+ + NADH + Vanillate in the cytoplasm. vanillin dehydrogenase (EC 1.2.1.67), encoded by G_SCO6441 [SCO6441]. Rhea 13312; KEGG R05699; MetaNetX MNXR105208.
- H+ + NADH + O2 + Vanillate -> 3,4-Dihydroxybenzoate + Formaldehyde + H2O + NAD+ in the cytoplasm. vanillate:oxygen oxidoreductase (demethylating) (EC 1.14.13.82), encoded by SC5A7.30c [SCO6680]. Rhea 13024; KEGG R05274; MetaNetX MNXR105212.